SARAF (Homo sapiens): relations recorded in Comparative Toxicogenomics Database

SARAF is affected by 17beta-estradiol [PMID 20823114]; N(alpha)-methyl-L-tryptophan [PMID 31054353]; acrylamide [PMID 32763439]; benzene [PMID 15929907]; bisphenol A [PMID 25047013, 25181051, 33221593]; bucladesine [PMID 20823114]; chloropicrin [PMID 26352163]; cobalt dichloride [PMID 19376846]; copper(II) sulfate [PMID 19549813]; cyclosporin A [PMID 20106945]; cytarabine [PMID 21198554]; diuron [PMID 21551480, 35967413]; doxorubicin [PMID 29803840]; hydralazine [PMID 17183730]; lead(0) [PMID 28903495]; levonorgestrel [PMID 19074003]; medroxyprogesterone acetate [PMID 20823114]; methylparaben [PMID 31745603]; paracetamol [PMID 22230336, 33387578]; sodium arsenite [PMID 28595984, 34032870]; testosterone undecanoate [PMID 19074003]; urethane [PMID 28818685]; valproic acid [PMID 17183730].